EC 1.5.1.34: 6,7-dihydropteridine reductase (BRENDA) (part 1 of 3)
Synonyms: BmDhpr, DHPR, dicDHPR, dihydropteridine reductase, dihydropteridine reductase (NADH), DQPR gene product, EC 1.6.99.10, EC 1.6.99.7, More, NADH-dihydropteridine reductase, NADPH-dihydropteridine reductase, NADPH-specific dihydropteridine reductase, NprA nitroreductase, PTR2, QDPR, quinoid dihydropteridine reductase, reductase, dihydropteridine (reduced nicotinamide adenine dinucleotide)
BRENDA pathways: phenylalanine metabolism; tetrahydrofolate metabolism
KEGG pathways: Folate biosynthesis; One carbon pool by folate
MetaCyc pathways: L-phenylalanine degradation V; dTMP de novo biosynthesis (mitochondrial); folate transformations II (plants); folate transformations III (E. coli); tetrahydrofolate biosynthesis I; tetrahydromonapterin biosynthesis; tetrahydropteridine recycling

Kaufman, S. Dihydropteridine reductase from sheep liver (1987), Methods Enzymol., 142, 97-103.
Organisms: Ovis aries
Natural substrates and products: quinonoid 7,8-(6H)-dihydrobiopterin + NAD(P)H -> 5,6,7,8-tetrahydrobiopterin + NAD(P)+ (essential component of the hepatic phenylalanine hydroxylating system)
Substrates and products: 2-amino-4-hydroxy-6,7-dimethyl-quinonoid-dihydropteridine + NAD(P)H -> 2-amino-4-hydroxy-6,7-dimethyltetrahydropteridine + NAD(P)+; quinonoid 6,7-dimethyl-7,8-(6H)-dihydropterin + NAD(P)H -> 6,7-dimethyl-5,6,7,8-tetrahydropterin + NAD(P)+; quinonoid 7,8-(6H)-dihydrobiopterin + NAD(P)H -> 5,6,7,8-tetrahydrobiopterin + NAD(P)+ (absolutely specific for quinonoid dihydro-isomer corresponding to 7,8-dihydropterins); quinonoid dihydro-2-methylamino-4-hydroxy-6,7-dimethylpteridine + NAD(P)H -> tetrahydro-2-methylamino-4-hydroxy-6,7-dimethylpteridine + NAD(P)+ (approx. one-third of activity with 2-amino-4-hydroxy-6,7-dimethyl-quinonoid-dihydropterid); quinonoid dihydrobiopterin + NADH + H+ -> 6R-(1'R,2'R)-5,6,7,8-tetrahydrobiopterin + NAD+
Cofactors: NADH (utilizes both NADH and NADPH); NADH (enzyme prefers NADH); NADPH (utilizes both NADH and NADPH); NADPH (NADH is preferred)
Inhibitors (-): aminopterin; methotrexate
Ki: 0.038 mM for methotrexate
KM: 0.001 mM for quinonoid dihydrobiopterin (cofactor NADH); 0.004 mM for NADH (reduction of quinonoid dihydrobiopterin); 0.0057 mM for NADH (reduction of quinonoid 2-amino-4-hydroxy-6,7-dimetyldihydropteridine); 0.006 mM for quinonoid 2-amino-4-hydroxy-6,7-dimethyldihydropteridine (cofactor NADPH); 0.009 mM for quinonoid dihydrobiopterin (cofactor NADPH); 0.0152 mM for 2-amino-4-hydroxy-6,7-dimethyldihydropteridine (cofactor NADH); 0.0709 mM for NADPH (reduction of quinonoid dihydrobiopterin); 0.08 mM for NADPH (reduction of quinonoid 2-amino-4-hydroxy-6,7-dimethyldihydropteridine)
Specific activity: 15.6 µmol/min/mg
Source tissue: adrenal medulla; brain; heart (low activity); kidney; liver; skeletal muscle (low activity); spleen (low activity)
Subunits: dimer (2 * 21000, liver, SDS-PAGE)
Molecular weight: 21000 Da (2 * 21000, liver, SDS-PAGE); 41000 Da (gradient PAGE)
pH range: 6.8-7.8 (pH 6.8: about 45% activity, pH 7.8: about 15% activity)
Storage: -80°C, stable for years

Hasegawa, H.; Nakanishi, N. Dihydropteridine reductase from bovine liver (1987), Methods Enzymol., 142, 103-110.
Organisms: Bos taurus
Substrates and products: quinonoid 6-methyl-7,8-(6H)-dihydropterin + NAD(P)H -> 6-methyl-5,6,7,8-tetrahydropterin + NAD(P)+; quinonoid 7,8-(6H)-dihydrobiopterin + NAD(P)H -> 5,6,7,8-tetrahydrobiopterin + NAD(P)+; quinonoid dihydrobiopterin + NADH + H+ -> 6R-(1'R,2'R)-5,6,7,8-tetrahydrobiopterin + NAD+
Cofactors: NADH (utilizes both NADH and NADPH); NADH (enzyme prefers NADH); NADH (liver: 2 distinct dihydropteridine reductases which catalyze the conversion of the quinonoid dihydropteridine to tetrahydropterin: NADH-dihydropteridine reductase, DPR, utilizes NADH as a better substrate than NADPH, NADPH-specific dihydropteridine reductase, TPR, shows strict specificity for NADPH); NADPH (utilizes both NADH and NADPH); NADPH (liver: 2 distinct dihydropteridine reductases which catalyze the conversion of the quinonoid dihydropteridine to tetrahydropterin: NADH-dihydropteridine reductase, DPR, utilizes NADH as a better substrate than NADPH, NADPH-specific dihydropteridine reductase, TPR, shows strict specificity for NADPH); NADPH (NADH is preferred)
Inhibitors (-): aminopterin (0.025 mM, 50% inhibition of NADH-specific enzyme, 1 mM, 50% inhibition of NADPH-specific enzyme); methopterin (0.038 mM, 50% inhibition of NADH-specific enzyme)
KM: 0.00079 mM for NADH (reduction of quinonoid 7,8-dihydro-6-methylpterin); 0.0011 mM for quinonoid 7,8-dihydrobiopterin (cofactor NADPH); 0.0015 mM for NADH (reduction of quinonoid 7,8-dihydrobiopterin); 0.0016 mM for quinonoid 7,8-dihydrobiopterin (cofactor NADH); 0.0056 mM for quinonoid 7,8-dihydro-6-methylpterin (cofactor NADH); 0.0058 mM for quinonoid 7,8-dihydro-6-methylpterin (cofactor NADPH); 0.074 mM for NADPH (reduction of quinonoid 7,8-dihydrobiopterin); 0.095 mM for NADPH (reduction of quinonoid 7,8-dihydrobiopterin)
Specific activity: 70.7 µmol/min/mg (NADH-specific enzyme)
Source tissue: liver
Subunits: dimer (2 * 25000, NADH-dihydropteridine reductase)
Molecular weight: 25000 Da (2 * 25000, NADH-dihydropteridine reductase); 49000-50000 Da (NADH-dihydropteridine reductase)

Hasegawa, H.; Nakanishi, N. NADPH-specific dihydropteridine reductase from bovine liver (1987), Methods Enzymol., 142, 111-116.
Organisms: Bos taurus
Substrates and products: quinonoid 6-methyl-7,8-(6H)-dihydropterin + NAD(P)H -> 6-methyl-5,6,7,8-tetrahydropterin + NAD(P)+; quinonoid 7,8-dihydropterin + NADPH + H+ <=> 5,6,7,8-tetrahydropterin + NADP+
Cofactors: NADH (liver: 2 distinct dihydropteridine reductases which catalyze the conversion of the quinonoid dihydropteridine to tetrahydropterin: NADH-dihydropteridine reductase, DPR, utilizes NADH as a better substrate than NADPH, NADPH-specific dihydropteridine reductase, TPR, shows strict specificity for NADPH); NADPH (liver: 2 distinct dihydropteridine reductases which catalyze the conversion of the quinonoid dihydropteridine to tetrahydropterin: NADH-dihydropteridine reductase, DPR, utilizes NADH as a better substrate than NADPH, NADPH-specific dihydropteridine reductase, TPR, shows strict specificity for NADPH)
Inhibitors (-): 2,6-dichlorophenolindophenol (0.0001 mM, 50% inhibition); aminopterin (1 mM, 50% inhibition, NADPH-specific enzyme); L-tyrosine (noncompetitive vs. NADPH); methopterin (0.7 mM, 50% inhibition of NADPH-specific enzyme); NADP+ (competitive vs. NADPH)
Ki: 0.0032 mM for NADP+ (NADPH-specific enzyme)
KM: 0.0014 mM for quinonoid 7,8-dihydro-6-methylpterin (cofactor NADPH, NADPH-specific enzyme); 0.0014 mM for NADPH (reduction of quinonoid 7,8-dihydro-6-methylpterin, NADPH-specific enzyme); 0.0017 mM for NADPH (reduction of quinonoid 7,8-dihydropterin, NADPH-specific enzyme); 0.0068 mM for quinonoid 7,8-dihydropterin (cofactor NADPH, NADPH-specific enzyme); 0.013 mM for quinonoid 7,8-dihydro-6-methylpterin (cofactor NADH, NADPH-specific enzyme); 2.9 mM for NADH (reduction of quinonoid 7,8-dihydro-6-methylpterin, NADPH-specific enzyme)
Specific activity: 0.972 µmol/min/mg (NADPH-specific enzyme)
Source tissue: liver
Subunits: dimer (2 * 35000, NADPH-specific dihydropteridine reductase, SDS-PAGE)
Molecular weight: 35000 Da (2 * 35000, NADPH-specific dihydropteridine reductase, SDS-PAGE); 65000 Da (equilibrium centrifugation, NADPH-specific liver enzyme); 68000 Da (NADPH-specific enzyme, gel filtration); 70000 Da (NADPH-specific enzyme, native PAGE)

Firgaira, F.A.; Cotton, R.G.H.; Jennings, I.; Danks, D.M. Use of naphthoquinone adsorbent for the isolation of human dihydropteridine reductase (1987), Methods Enzymol., 142, 116-126.
Organisms: Homo sapiens
Natural substrates and products: quinonoid 7,8-(6H)-dihydrobiopterin + NAD(P)H -> 5,6,7,8-tetrahydrobiopterin + NAD(P)+ (essential enzyme component of the complex system catalyzing hydroxylation of phenylalanine, tyrosine and tryptophan)
Substrates and products: 2-amino-4-hydroxy-6,7-dimethyl-quinonoid-dihydropteridine + NAD(P)H -> 2-amino-4-hydroxy-6,7-dimethyltetrahydropteridine + NAD(P)+; 6,7-dihydropteridine + NADH -> (6R)-L-erythro-5,6,7,8-tetrahydrobiopterin + NAD+
KM: 0.017 mM for 5,6,7,8-tetrahydrobiopterin (37°C, pH 7.2); 0.029 mM for NADPH (37°C, pH 7.2); 0.036 mM for 2-amino-4-hydroxy-6,7-dimethyl-5,6,7,8-tetrahydro-pteridine (37°C, pH 7.2); 0.77 mM for NADH (37°C, pH 7.2)
Specific activity: 422 µmol/min/mg
Source tissue: liver
Subunits: dimer (2 * 26000, SDS-PAGE)
Molecular weight: 26000 Da (2 * 26000, SDS-PAGE); 47500 Da (gel filtration); 50000 Da (sedimentation equilibrium); 54000 Da (gradient PAGE)

Scrimgeour, K.G.; Cheema-Dhadli, S. Dihydropteridine reductase from sheep brain (1987), Methods Enzymol., 142, 127-132.
Organisms: Ovis aries
Substrates and products: quinonoid 7,8-(6H)-dihydropterin + NADPH + H+ <=> 5,6,7,8-tetrahydropterin + NADP+
Inhibitors (-): HgCl2 (0.002 mM, 50% inhibition, enzyme from brain); NAD+ (competitive vs. NADH); p-chloromercuribenzoate (0.2 mM, 50% inhibition, enzyme from brain)
KM: 0.01 mM for quinonoid 7,8-(6H)-dihydropterin (enzyme from brain); 0.022 mM for NADH (enzyme from brain)
Specific activity: 610 µmol/min/mg (enzyme from brain)
Source tissue: brain
Subunits: dimer (2 * 27000, brain, SDS-PAGE)
Molecular weight: 27000 Da (2 * 27000, brain, SDS-PAGE); 47000 Da (gel filtration)
pH optimum: 7

Williams, C.D.; Dickens, G.; Letendre, C.H.; Guroff, G.; Haines, C.; Shiota, T. Isolation and characterization of dihydropteridine reductase from Pseudomonas species (1976), J. Bacteriol., 127, 1197-1207.
Organisms: Pseudomonas sp.
Protein: sp. ATCC 11299a
Natural substrates and products: quinonoid 7,8-(6H)-dihydrobiopterin + NAD(P)H -> 5,6,7,8-tetrahydrobiopterin + NAD(P)+ (no marked specificity for the pteridine cofactor that occurs naturally in this organism L-threo-neopterin)
Substrates and products: 2-amino-4-hydroxy-6,7-dimethyl-quinonoid-dihydropteridine + NAD(P)H -> 2-amino-4-hydroxy-6,7-dimethyltetrahydropteridine + NAD(P)+ (3% activity with NADPH); 5,6,7,8-tetrahydrobiopterin + NAD+ <=> quinonoid dihydrobiopterin + NADH + H+; L-threo-neopterin + NAD+ <=> ?; quinoid dihydrobiopterin + NAD(P)H -> tetrahydrobiopterin + NAD(P)+ (specific for NADH); quinonoid dihydro-L-threo-neopterin + NAD(P)H -> tetrahydro-L-threo-neopterin + NAD(P)+; quinonoid dihydrobiopterin + NADH + H+ -> 6R-(1'R,2'R)-5,6,7,8-tetrahydrobiopterin + NAD+
Cofactors: NADH (enzyme prefers NADH); NADPH (NADH is preferred); NADPH (inactive with NADPH, specific for NADPH)
Inhibitors (-): 5,5'-dithiobis(2-nitrobenzoate) (0.57 mM, 98% inhibition); aminopterin (competitive vs. 2-amino-4-hydroxy-6,7-dimethyl-quinonoid-dihydropteridine); CdCl2 (0.1 mM, complete inactivation); HgCl2; MgCl2 (0.1 mM, complete inactivation); MnCl2 (0.1 mM, complete inactivation); N-ethylmaleimide (5 mM, complete inhibition of reduced enzyme); p-chloromercuribenzoate (0.4 mM, 50% inhibition)
Ki: 0.21 mM for aminopterin
KM: 0.16 mM for 5,6,7,8-tetrahydrobiopterin; 0.16 mM for quinonoid dihydrobiopterin; 0.34 mM for quinonoid 2-amino-4-hydroxy-6,7-dimethyldihydropteridine; 0.34 mM for 2-Amino-4-hydroxy-6,7-dimethyl-quinonoid-dihydropteridine; 1.45 mM for L-threo-neopterin; 1.45 mM for quinonoid L-threo-dihydroneopterin
kcat: 20 s-1 for quinonoid dihydrobiopterin
Specific activity: 33.2 µmol/min/mg
Molecular weight: 43500-49000 Da (gel filtration)
pH optimum: 7.2
Thermal stability: 40 °C (5 min, 80% loss of activity, EDTA protects)
Stability: NADH protects against inactivation; NADPH protects against inactivation
Storage: -20°C, stable for at least a year, enzyme activity in ammonium sulfate precipitate
Purification: ATCC 11299a

Lockyer, J.; Cook, R.G.; Milstein, S.; Kaufman, S.; Woo, S.L.C.; Ledley, F.D. Structure and expression of human dihydropteridine reductase (1987), Proc. Natl. Acad. Sci. USA, 84, 3329-3333.
Organisms: Homo sapiens, Ovis aries
Subunits: dimer [Ovis aries]; dimer (2 * 25774, deduced from nucleotide sequence) [Homo sapiens]
Molecular weight: 25774 Da (2 * 25774, deduced from nucleotide sequence) [Homo sapiens]
Cloning: cloning of full-length cDNA, expression in COS cells [Homo sapiens]

Matthews, D.A.; Varughese, K.I.; Skinner, M.; Xuong, N.H.; Hoch, J.; Trach, K.; Schneider, M.; Bray, T.; Whiteley, J.M. Role of aspartate-37 in determining cofactor specificity and binding in rat liver dihydropteridine reductase (1991), Arch. Biochem. Biophys., 287, 234-239.
Organisms: Rattus norvegicus
KM: 0.013 mM for NADH (native liver enzyme); 0.017 mM for NADH (A6V mutant enzyme); 0.021 mM for NADH (recombinant liver enzyme); 0.027 mM for NADH (W104F mutant enzyme); 0.036 mM for NADH (D37I mutant enzyme)
kcat: 43 s-1 for NADH (D37I mutant enzyme); 150 s-1 for NADH (W104F mutant enzyme); 156 s-1 for NADH (native liver enzyme); 158 s-1 for NADH (recombinant liver enzyme); 159 s-1 for NADH (A6V mutant enzyme)
Source tissue: liver
Variants: A6V (no significant differences to wild-type); D37I (significant lower kcat); W104F (no significant differences to wild-type)
Cloning: liver enzyme expressed in Escherichia coli
Purification: native enzyme and recombinant wild-type, W104F, A6V and D37I mutant enzyme

Armarego, W.L.F.; Cotton, G.H.; Dahl, H.H.M.; Dixon, N.E. High-level expression of human dihydropteridine reductase (EC 1.6.99.7), without N-terminal amino acid protection, in Escherichia coli (1989), Biochem. J., 261, 265-268.
Organisms: Homo sapiens
Specific activity: 224 µmol/min/mg (enzyme from brain); 800 µmol/min/mg (recombinant enzyme)
Cloning: high-level expression in Escherichia coli

Shahbaz, M.; Hoch, J.A.; Trach, A.; Hural, J.A.; Webber, S.; Whiteley, J.M. Structural studies and isolation of cDNA clones providing the complete sequence of rat liver dihydropteridine reductase (1987), J. Biol. Chem., 262, 16412-16416.
Organisms: Rattus norvegicus
Subunits: dimer (2 * 25420, deduced from nucleotide sequence)
Molecular weight: 25420 Da (2 * 25420, deduced from nucleotide sequence)

Kwan, S.W.; Shen, R.S.; Abell, C.W. An enzyme immunoassay for the quantitation of dihydropteridine reductase (1987), Anal. Biochem., 164, 391-396.
Organisms: Rattus norvegicus
Organism: rapid increase of enzyme level during development

Matthews, D.A.; Webber, S.; Whiteley, J.M. Preliminary x-ray diffraction characterization of crystalline rat liver dihydropteridine reductase (1986), J. Biol. Chem., 261, 3891-3893.
Organisms: Rattus norvegicus
Crystal structure: hanging drop vapour diffusion, 2 crystal forms depending on whether inorganic salts or alcohols are used as precipitating agents, crystals diffract to at least 2.3 A

Randles, D. Temperature dependence of dihydropteridine reductase activity (1986), Eur. J. Biochem., 155, 301-304.
Organisms: Homo sapiens
Reaction and mechanism: a 5,6,7,8-tetrahydropteridine + NAD(P)+ = a 6,7-dihydropteridine + NAD(P)H + H+ (ordered bi-bi mechanism, binding of NADH first and dissociation of NAD+ last)
Substrates and products: quinonoid 7,8-(6H)-dihydrobiopterin + NAD(P)H -> 5,6,7,8-tetrahydrobiopterin + NAD(P)+; quinonoid 7,8-(6H)-dihydropterin + NADPH + H+ <=> 5,6,7,8-tetrahydropterin + NADP+
KM: 0.0008 mM for quinonoid 7,8-(6H)-dihydrobiopterin (at 20°C); 0.0015 mM for quinonoid 7,8-(6H)-dihydrobiopterin (at 25°C); 0.0024 mM for quinonoid 7,8-(6H)-dihydrobiopterin (at 30°C); 0.0063 mM for quinonoid 7,8-(6H)-dihydrobiopterin (at 37°C)
kcat: 10.9 s-1 for quinonoid 7,8-(6H)-dihydrobiopterin (at 20°C); 10.9 s-1 for quinonoid 7,8-(6H)-dihydropterin (at 20°C); 23.7 s-1 for quinonoid 7,8-(6H)-dihydrobiopterin (at 25°C); 23.7 s-1 for quinonoid 7,8-(6H)-dihydropterin (at 25°C); 28.9 s-1 for quinonoid 7,8-(6H)-dihydropterin (30°C); 28.9 s-1 for quinonoid 7,8-(6H)-dihydrobiopterin (at 30°C); 113 s-1 for quinonoid 7,8-(6H)-dihydrobiopterin (at 37°C); 113 s-1 for quinonoid 7,8-(6H)-dihydropterin (at 37°C)

Hasegawa, H. Dihydropteridine reductase from bovine liver. Purification, crystallization, and isolation of a binary complex with NADH (1977), J. Biochem., 81, 169-177.
Organisms: Bos taurus
Specific activity: 70.7 µmol/min/mg
Molecular weight: 49000 Da (sedimentation equilibrium analysis)
Storage: -70°C, stable for at least 2 years
Crystal structure: silky crystals in the presence or absence of NADH upon a slow increase of ammonium sulfate concentration up to 50-55% at pH 6.5

Webber, S.; Whiteley, J.M. Pyridine nucleotide interaction with rat liver dihydropteridine reductase (1978), J. Biol. Chem., 253, 6724-6729.
Organisms: Rattus norvegicus
Cofactors: NADH (enzyme prefers NADH); NADH (enzyme binds 1 mol NADH per mol enzyme); NADPH (NADH is preferred)
KM: 0.029 mM for NADH; 0.5 mM for NADPH
Source tissue: liver

Purdy, S.E.; Blair, J.A.; Barford, P.A. Inhibition of dihydropteridine reductase by dopamine (1981), Biochem. J., 195, 769-771.
Organisms: Rattus norvegicus
Substrates and products: 6,7-dimethyl-5,6,7,8-tetrahydropterin + NAD+ <=> quinonoid 6,7-dimethyl dihydropteridine + NADH + H+
Inhibitors (-): dopamine (0.1 mM, 50% inhibition)
KM: 0.015 mM for 6,7-dimethyl-5,6,7,8-tetrahydropterin; 0.032 mM for NADH
Specific activity: 55.1 µmol/min/mg
Source tissue: liver

Gould, K.G.; Engel, P.C. Rat liver dihydropteridine reductase inhibition (1980), Biochem. Soc. Trans., 8, 565-566.
Organisms: Rattus norvegicus
Substrates and products: 6,7-dimethyl-5,6,7,8-tetrahydropterin + NAD+ <=> quinonoid 6,7-dimethyl dihydropteridine + NADH + H+
Inhibitors (-): 4-[(1R)-2-amino-1-hydroxyethyl]benzene-1,2-diol; noradrenaline; phenylalanine; Phenyllactate; phenylpyruvate; serotonin; tryptophan
Ki: 0.05 mM for phenylpyruvate (mixed inhibition); 0.2 mM for tryptophan (mixed inhibition); 0.49 mM for noradrenaline (noncompetitive inhibition); 1 mM for phenylalanine (mixed inhibition); 1 mM for Phenyllactate (mixed inhibition); 1.2 mM for serotonin (competitive inhibition)
KM: 0.012 mM for 6,7-dimethyl-5,6,7,8-tetrahydropterin; 0.032 mM for NADH
Source tissue: liver

Firgaira, F.A.; Choo, K.H.; Cotton, R.G.H.; Danks, D.M. Molecular and immunological comparison of human dihydropteridine reductase in liver, cultured fibroblasts and continuous lymphoid cells (1981), Biochem. J., 197, 45-53.
Organisms: Homo sapiens
Protein: enzyme from liver, fibroblast cultures and continous lymphoid cells shows identical antigenic properties
Source tissue: fibroblast (cell culture); liver; lymphoid tissue (continuous)

Webber, S.; Whiteley, J.M. The effect of specific amino acid modifications on the catalytic properties of rat liver dihydropteridine reductase (1981), Arch. Biochem. Biophys., 206, 145-152.
Organisms: Rattus norvegicus
Inhibitors (-): 5,5'-dithiobis(2-nitrobenzoate) (no inactivation in the presence of NADH); N-bromosuccinimide; p-chloromercuribenzoate (complete inactivation at inhibitor/enzyme ratios greater than 6/1, NADH protects)
Source tissue: liver

Bailey, S.W.; Ayling, J.E. 6,6-Dimethylpterins: stable quinoid dihydropterin substrate for dihydropteridine reductase and tetrahydropterin cofactor for phenylalanine hydroxylase (1983), Biochemistry, 22, 1790-1798.
Organisms: Bos taurus, Ovis aries
Substrates and products: 6,7-dimethyl-7,8-dihydropterin + NADPH + H+ -> 6,7-dimethyl-5,6,7,8-tetrahydropterin + NADP+ [Ovis aries]; 6-methyldihydropterin + NADH + H+ <=> quinoid 6,6-dimethyldihydropterin + NAD+ [Bos taurus]; dihydrobiopterin + NADH + H+ -> tetrahydrobiopterin + NAD+ [Bos taurus, Ovis aries]; quinonoid 6,6-dimethyldihydropterin + NAD(P)H -> 6,6-dimethyltetrahydropterin + NAD(P)+ [Bos taurus, Ovis aries]; quinonoid 6,7-dimethyl-7,8-(6H)-dihydropterin + NAD(P)H -> 6,7-dimethyl-5,6,7,8-tetrahydropterin + NAD(P)+ [Bos taurus, Ovis aries]; quinonoid 6-methyl-7,8-(6H)-dihydropterin + NAD(P)H -> 6-methyl-5,6,7,8-tetrahydropterin + NAD(P)+ [Bos taurus]; quinonoid 7,8-(6H)-dihydrobiopterin + NAD(P)H -> 5,6,7,8-tetrahydrobiopterin + NAD(P)+ [Bos taurus, Ovis aries]
KM: 0.004 mM for dihydrobiopterin [Bos taurus, Ovis aries]; 0.03 mM for 6-methyldihydropterin [Bos taurus]; 0.03 mM for 6,7-dimethyldihydropterin [Ovis aries]; 0.4 mM for Quinonoid 6,6-dimethyldihydropterin [Bos taurus, Ovis aries]

Armarego, W.L.F.; Waring, P. Inhibition of human brain dihydropteridine reductase [E.C.1.6.99.10] by the oxidation products of catecholamines, the aminochromes (1983), Biochem. Biophys. Res. Commun., 113, 895-899.
Organisms: Homo sapiens
Substrates and products: 6,7-dihydropteridine + NADH -> (6R)-L-erythro-5,6,7,8-tetrahydrobiopterin + NAD+
Inhibitors (-): 4-[(1R)-2-amino-1-hydroxyethyl]benzene-1,2-diol (no inhibition below 0.2 mM); Adrenochrome; aminochrome (oxidation product of adrenaline, competitive vs. NADH); dopamine (no inhibition below 0.2 mM)
Ki: 0.0049 mM for Adrenochrome
KM: 0.0047 mM for NADH
kcat: 280 s-1 for NADH (enzyme from brain)
Specific activity: 1180 µmol/min/mg (enzyme from brain)
Source tissue: brain
Purification: naphthoquinone affinity chromatography, 5'-AMP-Sepharose

Shen, R.S. Potent inhibitory effects of tyrosine metabolites on dihydropteridine reductase from human and sheep liver (1984), Biochim. Biophys. Acta, 785, 181-185.
Organisms: Homo sapiens, Ovis aries, Rattus norvegicus
Inhibitors (-): 3(4-hydroxyphenyl)pyruvate (0.0033 mM, 50% inhibition) [Homo sapiens]; 3(4-hydroxyphenyl)pyruvate (0.0044 mM, 50% inhibition) [Ovis aries]; 3-phenylpyruvic acid (4.7 mM, 50% inhibition) [Homo sapiens]; 3-phenylpyruvic acid (5.9 mM, 50% inhibition) [Ovis aries]; 4-hydroxyphenyllactate (0.058 mM, 50% inhibition) [Homo sapiens]; 4-hydroxyphenyllactate (0.071 mM, 50% inhibition) [Ovis aries]; L-beta-3,4-dihydroxyphenylalanine (0.23 mM, 50% inhibition) [Homo sapiens]; L-beta-3,4-dihydroxyphenylalanine (trivial name L-DOPA, 0.34 mM, 50% inhibition) [Ovis aries]; L-tyrosine (0.44 mM, 50% inhibition) [Homo sapiens]; L-tyrosine (0.61 mM, 50% inhibition) [Ovis aries]; m-tyramine (0.036 mM, 50% inhibition) [Homo sapiens]; m-tyramine (0.044 mM, 50% inhibition) [Ovis aries]; o-hydroxyphenylacetic acid (6.9 mM, 50% inhibition) [Homo sapiens]; o-hydroxyphenylacetic acid (8.1 mM, 50% inhibition) [Ovis aries]; phenylacetic acid (6.6 mM, 50% inhibition) [Homo sapiens]; phenylacetic acid (6.9 mM, 50% inhibition) [Ovis aries]; tyramine (0.04 mM, 50% inhibition) [Homo sapiens]; tyramine (0.046 mM, 50% inhibition) [Ovis aries]; [4-hydroxyphenyl]acetic acid [Homo sapiens]
Ki: 0.0037 mM for 3-(4-hydroxyphenyl)pyruvate [Homo sapiens]; 0.05 mM for tyramine [Homo sapiens]; 0.067 mM for m-tyramine [Homo sapiens]; 0.074 mM for [4-hydroxyphenyl]acetic acid [Homo sapiens]; 0.25 mM for L-tyrosine [Homo sapiens]; 0.26 mM for L-Dopa [Homo sapiens]
Source tissue: liver [Homo sapiens, Rattus norvegicus, Ovis aries]

Abell, C.W.; Shen, R.S.; Gessner, W.; Brossi, A. Inhibition of dihydropteridine reductase by novel 1-methyl-4-phenyl-1,2,3,6-tetrahydropyridine analogs (1984), Science, 224, 405-407.
Organisms: Homo sapiens, Rattus norvegicus
Inhibitors (-): 1-methyl-4-(3',4'-dihydroxyphenyl)-1,2,3,6-tetrahydropyridine (0.0034 mM, 50% inhibition) [Homo sapiens]; 1-methyl-4-(3',4'-dihydroxyphenyl)-1,2,3,6-tetrahydropyridine [Rattus norvegicus]; 1-methyl-4-(3'-methoxy-4'-hydroxyphenyl)-1,2,3,6-tetrahydropyridine (0.0093 mM, 50% inhibition) [Homo sapiens]; 1-methyl-4-(3'-methoxy-4'-hydroxyphenyl)-1,2,3,6-tetrahydropyridine [Rattus norvegicus]; 1-methyl-4-(4'-chlorophenyl)-1,2,3,6-tetrahydropyridine (0.27 mM, 50% inhibition) [Homo sapiens]; 1-methyl-4-(4'-chlorophenyl)-1,2,3,6-tetrahydropyridine [Rattus norvegicus]; 1-methyl-4-(4'-hydroxyphenyl)-1,2,3,6-tetrahydropyridine (0.003 mM, 50% inhibition) [Homo sapiens]; 1-methyl-4-(4'-hydroxyphenyl)-1,2,3,6-tetrahydropyridine [Rattus norvegicus]; 1-Methyl-4-phenyl-1,2,3,6-tetrahydropyridine (0.3 mM, 50% inhibition) [Homo sapiens]; 1-Methyl-4-phenyl-1,2,3,6-tetrahydropyridine [Rattus norvegicus]; 4-(3',4'-dihydroxyphenyl)-1,2,3,6-tetrahydropyridine (0.0036 mM, 50% inhibition) [Homo sapiens]; 4-(3',4'-dihydroxyphenyl)-1,2,3,6-tetrahydropyridine [Rattus norvegicus]; 4-(3'-methoxy-4'-hydroxyphenyl)-1,2,3,6-tetrahydropyridine (0.0072 mM, 50% inhibition) [Homo sapiens]; 4-(3'-methoxy-4'-hydroxyphenyl)-1,2,3,6-tetrahydropyridine [Rattus norvegicus]; 4-(4'-chlorophenyl)-1,2,3,6-tetrahydropyridine (0.34 mM, 50% inhibition) [Homo sapiens]; 4-(4'-chlorophenyl)-1,2,3,6-tetrahydropyridine [Rattus norvegicus]; 4-(4'-hydroxyphenyl)-1,2,3,6-tetrahydropyridine (0.0059 mM, 50% inhibition) [Homo sapiens]; 4-(4'-hydroxyphenyl)-1,2,3,6-tetrahydropyridine [Rattus norvegicus]; 4-phenyl-1,2,3,6-tetrahydropyridine (12 mM, 50% inhibition) [Homo sapiens]; 4-phenyl-1,2,3,6-tetrahydropyridine [Rattus norvegicus]
Ki: 0.0028 mM for 1-methyl-4-(4'-hydroxyphenyl)-1,2,3,6-tetrahydropyridine (noncompetitive inhibition) [Homo sapiens]
Localisation: synaptosome (striatum) [Rattus norvegicus]
Source tissue: liver [Homo sapiens, Rattus norvegicus]

Shen, R.S.; Smith, R.V.; Davis, P.J.; Abell, C.W. Inhibition of dihydropteridine reductase from human liver and rat striatal synaptosomes by apomorphine and its analogs (1984), J. Biol. Chem., 259, 8994-9000.
Organisms: Homo sapiens, Rattus norvegicus
Inhibitors (-): (R)-2,10,11-trihydroxy-N-n-propylaporphine (0.0017 mM, 50% inhibition) [Homo sapiens]; (R)-2,10,11-trihydroxy-N-n-propylaporphine (0.0016 mM, 50% inhibition) [Rattus norvegicus]; (R)-2,10,11-trihydroxyaporphine (0.0016 mM, 50% inhibition) [Homo sapiens]; (R)-2,10,11-trihydroxyaporphine (0.0007 mM, 50% inhibition) [Rattus norvegicus]; (R)-2,11-dihydroxy-10-methoxy-aporphine (0.013 mM, 50% inhibition) [Homo sapiens]; (R)-2,11-dihydroxy-10-methoxy-aporphine (0.016 mM, 50% inhibition) [Rattus norvegicus]; (R)-apocodeine (0.079 mM, 50% inhibition) [Homo sapiens]; (R)-apocodeine (0.087 mM, 50% inhibition) [Rattus norvegicus]; (R)-apomorphine (0.002 mM, 50% inhibition) [Homo sapiens]; (R)-apomorphine (0.0012 mM, 50% inhibition) [Rattus norvegicus]; (R)-N-chloroethylnorapomorphine (0.0029 mM, 50% inhibition) [Homo sapiens, Rattus norvegicus]; (R)-N-hydroxyethylnorapomorphine (0.001 mM, 50% inhibition) [Homo sapiens]; (R)-N-hydroxyethylnorapomorphine (0.0013 mM, 50% inhibition) [Rattus norvegicus]; (R)-N-n-propylaporphine [Homo sapiens, Rattus norvegicus]; (R)-N-n-propylnorapomorphine (0.0018 mM, 50% inhibition) [Homo sapiens]; (R)-N-n-propylnorapomorphine (0.0017 mM, 50% inhibition) [Rattus norvegicus]; (R)-norapomorphine (0.0028 mM, 50% inhibition) [Homo sapiens]; (R)-norapomorphine (0.0014 mM, 50% inhibition) [Rattus norvegicus]; (S)-2,10,11-trihydroxyaporphine (0.0015 mM, 50% inhibition) [Homo sapiens]; (S)-2,10,11-trihydroxyaporphine (0.0014 mM, 50% inhibition) [Rattus norvegicus]; (S)-bulbocapnine (0.148 mM, 50% inhibition) [Homo sapiens]; (S)-bulbocapnine (0.151 mM, 50% inhibition) [Rattus norvegicus]; (S)-N-n-propylnorapomorphine (0.0022 mM, 50% inhibition) [Homo sapiens]; (S)-N-n-propylnorapomorphine (0.0018 mM, 50% inhibition) [Rattus norvegicus]
Ki: 0.0012 mM for (R)-apomorphine [Rattus norvegicus]; 0.0013 mM for (R)-N-n-propylaporphine [Rattus norvegicus]; 0.0019 mM for (R)-2,10,11-trihydroxyapomorphine [Homo sapiens, Rattus norvegicus]; 0.0022 mM for (R)-apomorphine [Homo sapiens]; 0.0022 mM for (R)-N-n-propylaporphine [Homo sapiens]
Localisation: synaptosome (striatum) [Rattus norvegicus]
Source tissue: liver [Homo sapiens, Rattus norvegicus]

Randles, D.; Armarego, L.F. Reduced 6,6,8-trimethylpterins. Preparation, properties and enzymic reactivities with dihydropteridine reductase, phenylalanine hydroxylase and tyrosine hydroxylase (1985), Eur. J. Biochem., 146, 467-474.
Organisms: Ovis aries
Substrates and products: quinonoid 6,7-dimethyl-7,8-(6H)-dihydropterin + NAD(P)H -> 6,7-dimethyl-5,6,7,8-tetrahydropterin + NAD(P)+ (no activity with 6,6,8-trimethyl-7,8-(6H)-dihydropterin)
Inhibitors (-): quinonoid 6,6,8-trimethyl-7,8-dihydro(6H)pterin (0.2 mM, 50% inhibition)

Armarego, W.L.F.; Ohnishi, A.; Taguchi, H. New pteridine substrates for dihydropteridine reductase and horseradish peroxidase (1986), Biochem. J., 234, 335-342.
Organisms: Homo sapiens
Substrates and products: 2-amino-4-hydroxy-6,7-dimethyl-quinonoid-dihydropteridine + NAD(P)H -> 2-amino-4-hydroxy-6,7-dimethyltetrahydropteridine + NAD(P)+; quinonoid 6-methyl-7,8-(6H)-dihydropterin + NAD(P)H -> 6-methyl-5,6,7,8-tetrahydropterin + NAD(P)+; quinonoid 7,8-(6H)-dihydropterin + NADH + H+ <=> 5,6,7,8-tetrahydropterin + NAD+
KM: 0.366 mM for 6-methyl-quinonoid 7,8-(6H)-dihydropterin; 0.669 mM for quinonoid 7,8-(6H)-dihydropterin; 0.754 mM for cis-6,7-dimethyl-quinonoid 7,8-(6H)-dihydropterin
Source tissue: brain

Shen, R.S. Inhibition of dihydropteridine reductase by catecholamines and related compounds (1983), Biochim. Biophys. Acta, 743, 129-135.
Organisms: Homo sapiens
Inhibitors (-): 3-iodotyrosine (weak inhibition); 3-O-methyldopamine (0.06 mM, 50% inhibition); 3-O-Methylepinephrine (0.18 mM, 50% inhibition); 4-O-Methyldopamine (0.069 mM, 50% inhibition); 5-Hydroxydopamine (0.042 mM, 50% inhibition); 6-Hydroxydopamine (0.029 mM, 50% inhibition); alpha-Methyltyrosine (1.1 mM, 50% inhibition); catecholamine; dopamine; epinephrine (0.13 mM, 50% inhibition); L-beta-3,4-dihydroxyphenylalanine (0.02 mM, 50% inhibition); L-tyrosine (0.44 mM, 50% inhibition); N-Methyldopamine (0.027 mM, 50% inhibition); norepinephrine (0.2 mM, 50% inhibition); octopamine (0.19 mM, 50% inhibition); tyramine (IC50: 0.04 mM)
Ki: 0.007 mM for dopamine (noncompetitive vs. NADH); 0.014 mM for dopamine (noncompetitive vs. quinonoid 2-amino-6,7-dimethyl-4-hydroxydihydropteridine); 0.016 mM for norepinephrine (noncompetitive vs. NADH); 0.024 mM for tyramine (noncompetitive vs. NADH); 0.024 mM for 6-Hydroxydopamine (noncompetitive vs. quinonoid 2-amino-6,7-dimethyl-4-hydroxydihydropteridine and NADH); 0.05 mM for tyramine (noncompetitive vs. quinonoid 2-amino-6,7-dimethyl-4-hydroxydihydropteridine); 0.11 mM for epinephrine (noncompetitive vs. quinonoid 2-amino-6,7-dimethyl-4-hydroxydihydropteridine); 0.14 mM for epinephrine (noncompetitive vs. NADH); 0.19 mM for norepinephrine (noncompetitive vs. quinonoid 2-amino-6,7-dimethyl-4-hydroxydihydropteridine)
IC50: 0.04 mM for tyramine (IC50: 0.04 mM)
Source tissue: liver

Armarego, W.L.F.; Ohnishi, A. Inactivation of dihydropteridine reductase (human brain) by platinum(II) complexes (1987), Eur. J. Biochem., 164, 403-409.
Organisms: Homo sapiens
Inhibitors (-): cis-Diaminodichloroplatinum; K2PtCl4 (0.208 mM, half-life of inactivation: 3.1 min, NADH and 2 mM dithiothreitol completely protect); trans-Diaminodichloroplatinum; trans-Pt(NH3)Cl2 (1 mM, 96% inactivation after 2 h)
Source tissue: brain

Nakanishi, N.; Ozawa, K.; Yamada, S. Determination of NADPH-specific dihydropteridine reductase in extract from human, monkey, and bovine livers by single radial immunodiffusion: selective assay differentiating NADPH- and NADH-specific enzymes (1986), J. Biochem., 99, 1311-1315.
Organisms: Bos taurus, Homo sapiens, Macaca fascicularis
Protein: monkey [Macaca fascicularis]
Cofactors: NADH [Homo sapiens]; NADH (liver: 2 distinct dihydropteridine reductases which catalyze the conversion of the quinonoid dihydropteridine to tetrahydropterin: NADH-dihydropteridine reductase, DPR, utilizes NADH as a better substrate than NADPH, NADPH-specific dihydropteridine reductase, TPR, shows strict specificity for NADPH) [Bos taurus]
Source tissue: liver [Homo sapiens, Bos taurus, Macaca fascicularis]